MNXR135567: R07491

Reaction: episterol (MNXM1370094) = 5-dehydroepisterol (MNXM1370323)
Not balanced or not checked.
Compounds:
- episterol (MNXM1370094; chebi:23929), C28H46O, charge 0, SMILES C=C(CC[C@@H](C)[C@H]1CC[C@H]2C3=CC[C@H]4C[C@@H](O)CC[C@]4(C)[C@H]3CC[C@]12C)C(C)C
- 5-dehydroepisterol (MNXM1370323; chebi:52972), C28H44O, charge 0, SMILES C=C(CC[C@@H](C)[C@H]1CC[C@H]2C3=CC=C4C[C@@H](O)CC[C@]4(C)[C@H]3CC[C@]12C)C(C)C
EC numbers: 1.14.21.6 (Transferred entry: 1.14.19.20); 1.3.3.-

The same reaction in each source database:
- ModelSEED rxn07322 (R07491): Episterol = 2 H+ + 5-Dehydroepisterol
- ModelSEED rxn33738 (RXN-706; rxn1216_r): Episterol = 2 H+ + 5-Dehydroepisterol
